Mitochondrial long chain fatty acid beta-oxidation
Mus musculus pathway, WikiPathways WP401
This pathway was inferred from Homo sapiens pathway WP368(r21451)] with a 89% conversion rate.
Classified as: fatty acid beta degradation pathway

Mitochondrial beta-oxidation of dietary long chain fatty acids.

Steps of the pathway (the order is not curated; it follows the arrows of the diagram):
1. Long Chain Fatty Acid -> Long chain Acyl-CoA (with (Acsl4, Acsl1, ACSL2, Acsl3))
2. Long chain Acyl-CoA -> Long chain acyl-carnitine (with Cpt1a)
3. Long chain acyl-carnitine -> Long chain acyl-carnitine (with Slc25a20; dashed line)
4. Long chain acyl-carnitine -> Long chain Acyl-CoA (with Cpt2)
5. Long chain Acyl-CoA -> 2,4 Dienoyl-CoA (with (Acads, Acadl, Acadm, Acadvl))
6. Long chain Acyl-CoA -> trans-D2-Enoyl-CoA (with (Acads, Acadl, Acadm, Acadvl))
7. 2,4 Dienoyl-CoA -> cis-D3-Enoyl-CoA (with Pecr)
8. cis-D3-Enoyl-CoA -> trans-D2-Enoyl-CoA (with Dci (Eci1))
9. trans-D2-Enoyl-CoA -> 3-L-Hydroxyacyl-CoA (with Ehhadh)
10. 3-L-Hydroxyacyl-CoA -> 3-Ketoacyl-CoA (with (Hadha, Hadh))
11. 3-Ketoacyl-CoA -> Acyl-CoA (n-2) + Acetyl-CoA (with Scp2)
12. Acyl-CoA (n-2) -> Long chain Acyl-CoA

Gene products (16): Acsl4, Scp2, Cpt2, Ehhadh, Acsl1, Eci1, Acads, Hadha, Cpt1a, Acsl3, Acadl, Acadm, Acadvl, Hadh, Slc25a20, Pecr

Small molecules: Long chain Acyl-CoA, 3-Ketoacyl-CoA, cis-D3-Enoyl-CoA, Long chain acyl-carnitine, Acetyl-CoA, 3-L-Hydroxyacyl-CoA, Long Chain Fatty Acid, trans-D2-Enoyl-CoA, Acyl-CoA (n-2), 2,4 Dienoyl-CoA

Diagram labels: cytosol; mitochondrial matrix; Acyl-CoA dehydrogenases:; unsaturated; saturated
Notes on components:
- Hadha: similiar to: ECHA RAT